Pathway figure: Emerging role of PTEN loss in evasion of the immune response to tumours
Paper: Emerging role of PTEN loss in evasion of the immune response to tumours. Thiago Vidotto, et al. Br J Cancer. 2020 Jun 9;122(12):1732-1743. PMC7283470, F1
Automatic matches of the figure's words to Homo sapiens gene names (unchecked): CXCL1, PDK1, MTOR, PTEN, CHD1, IRF3

Caption: Tumour-suppressor functions: The PI3K–AKT–mTOR pathway is negatively regulated by PTEN in the cytoplasm through the dephosphorylation of phosphatidylinositol (3,4,5)-trisphosphate (PIP3) to phosphatidylinositol (4,5)-bisphosphate (PIP2). Increased activation of PI3K–AKT–mTOR leads to abnormal cell growth and proliferation. Cell senescence: PTEN also regulates cell senescence through the PI3K–AKT–mTOR network: the mTOR complex directly phosphorylates p53 that promotes the accumulation of p21. Consequently, p21 induces cell senescence. Nuclear PTEN also interacts with the anaphase-promoting complex (APC) and regulates cellular senescence through an APC–cadherin 1 complex. In this manner, PTEN loss promotes cell senescence as a failsafe against tumorigenesis. Immune and inflammatory response: PTEN negatively regulates the nuclear factor κB (NF-κB) signalling pathway through chromodomain helicase DNA-binding protein 1 (CHD1), which is ubiquitinated (Ub) in the presence of PTEN and thus is unable to promote the transcription of NF-κB genes in the nucleus. On the other hand, PTEN-L promotes the nuclear import of p65, which consequently induces the transcription of NF-κB genes. The presence of cytoplasmic DNA—as a consequence of genomic instability—activates the STING pathway, which phosphorylates interferon-regulatory factor 3 (IRF3). PTEN and PTEN-L are required for the migration of IRF3 into the nucleus, where this transcription factor mediates the immune response by promoting the expression of type I interferon (IFN) genes, such as interleukin (IL)-6 and chemokine (C-X-C motif) ligand 1 (CXCL1). DNA integrity: The concomitant presence of DNA damage repair (DDR) gene mutations or genome instability leads to double-stranded breaks (DSBs) in the DNA, which often causes self-DNA to migrate into the cytoplasm. Such genomic changes are also controlled by PTEN, since this tumour suppressor regulates cell cycle checkpoints, maintains centrosome stability and is involved in DNA repair.
